MNXR130524: gentamicin 3-N-acetyltransferase

Reaction: acetyl-CoA + Gentamicin B = N3'-Acetylgentamicin B + CoA
Not balanced or not checked.
Compounds:
- acetyl-CoA (MNXM1104266; chebi:57288), C23H34N7O17P3S, charge -4, SMILES CC(=O)SCCNC(=O)CCNC(=O)[C@H](O)C(C)(C)COP(=O)([O-])OP(=O)([O-])OC[C@H]1O[C@@H](N2C=NC3=C2N=CN=C3N)[C@H](O)[C@@H]1OP(=O)([O-])[O-]
- Gentamicin B (MNXM726312; chebi:198034), C19H38N4O10, charge 0, SMILES CN[C@@H]1[C@@H](O)[C@@H](O[C@@H]2[C@@H](O)[C@H](O[C@H]3O[C@H](CN)[C@@H](O)[C@H](O)[C@H]3O)[C@@H](N)C[C@H]2N)OC[C@]1(C)O
- N3'-Acetylgentamicin B (MNXM168622; sabiorkM:26594)
- CoA (MNXM727276; chebi:57287), C21H32N7O16P3S, charge -4, SMILES CC(C)(COP(=O)([O-])OP(=O)([O-])OC[C@H]1O[C@@H](N2C=NC3=C2N=CN=C3N)[C@H](O)[C@@H]1OP(=O)([O-])[O-])[C@@H](O)C(=O)NCCC(=O)NCCS
EC numbers: 2.3.1.60 (gentamicin 3-N-acetyltransferase)

The same reaction in each source database:
- SABIO-RK 11468: Acetyl-CoA + Gentamicin B = Coenzyme A + N3'-Acetylgentamicin B
